Curated chemical-gene interactions, Comparative Toxicogenomics Database
Organism: Mammalia

Effects on cell and tissue processes:
- the compound affects spermatogenesis, in Seminiferous Tubules (PMID 20364093)

Compound: Testosterone (MeSH D013739)
